Curated chemical-gene interactions, Comparative Toxicogenomics Database
Organism: Mammalia

The compound results in decreased activity of protein:
- SLC26A1 (PMID 9925802)

Compound: Chromium (MeSH D002857)
